MLYCD (Malonyl-CoA decarboxylase, mitochondrial, O95822), Homo sapiens

Lipid metabolism enzyme curated in SwissLipids (SLP:000000251). Curated reactions: 1.

1. malonyl-CoA + H+ => acetyl-CoA + CO2 (RHEA:18782)